Safe Path at the Fork: Ensuring Replication-Associated DNA Double-Strand Breaks are Repaired by Homologous Recombination
The Safe Path at the Fork: Ensuring Replication-Associated DNA Double-Strand Breaks are Repaired by Homologous Recombination. Jac A. Nickoloff, et al. Front Genet. 2021;12:748033. PMC8502867, F2

Fork restart mechanisms. (A) Fork restart mechanisms that do not create seDSBs. Illustrated are rescue by an adjacent fork, TLS, template switching, and repriming. Blocking lesions are shown by red symbols and repair or bypass synthesis is shown by red arrows. (B) Fork restart by fork regression, fork encounters with a single-strand break (SSB), or fork cleavage, which create seDSBs. Regressed forks allow synthesis past the blocking lesion using the nascent strand as template. Reverse branch migration restarts the fork, or RAD51 may load onto a resected end allowing strand invasion downstream of the blocking lesion. Blocking lesions may be bypassed or repaired, indicated by symbols in parentheses. Collapsed forks due to encounter with single-strand breaks or fork cleavage can restart by RAD51-mediated strand invasion, i.e., break-induced replication. The strand invasion restart pathways are mediated by HR; fork regression/reversal is not an HR pathway, but RAD51 is still required to protect the nascent strands in the chicken foot. HR defects and HR inhibitors may shunt seDSB intermediates to cNHEJ or aNHEJ (dashed box) causing genome instability.

Text mining of the figure suggests these Homo sapiens genes: PRIMPOL, PRIM1, RAD51, SSB, MUS81, EME2, EEPD1, EXO1
Text mining of the figure suggests these Mus musculus genes: Primpol, Prim1, Rad51, Ssb, Mus81, Eme2, Eepd1, Exo1
